Pathway: polypeptide chain elongation
Organism: Rhodococcus erythropolis (strain PR4 / NBRC 100887)

Class: Protein biosynthesis

Member: Elongation factor P, gene efp (RER_29970), UniProt C0ZZC0
  Location: Cytoplasm
  Function: Involved in peptide bond synthesis. Stimulates efficient translation and peptide-bond synthesis on native or reconstituted 70S ribosomes in vitro. Probably functions indirectly by altering the affinity of the ribosome for aminoacyl-tRNA, thus increasing their reactivity as acceptors for peptidyl transferase.
  Evidence for the pathway: by sequence model
